Pathway: Antibiotic biosynthesis
Organism: Pseudoalteromonas sp. (strain SANK 73390)

Class: Antibiotic biosynthesis

Member: Holothin acyltransferase, gene holE, UniProt F8J3H2, EC 2.3.1.-
  marinoloyl-CoA C + holothin => thiomarinol C + CoA [RHEA:75895] PMID:25726835
  pseudomonoyl-CoA C + holothin = pseudomonic acid C--holothin + CoA [RHEA:75891] PMID:25726835
  Evidence for the pathway: experimental (PMID:25726835)
Member: Marinolic acid--CoA ligase, gene tmlU, UniProt F8J3D9, EC 6.2.1.60
  ATP + a marinolic acid + CoA = AMP + diphosphate + a marinoloyl-CoA. PMID:25726835
  ATP + a pseudomonic acid + CoA = AMP + diphosphate + a pseudomonoyl-CoA. PMID:25726835
  marinolate C + ATP + CoA => marinoloyl-CoA C + AMP + diphosphate [RHEA:59148] PMID:25726835
  pseudomonate C + ATP + CoA = pseudomonoyl-CoA C + AMP + diphosphate [RHEA:59152] PMID:25726835
  Evidence for the pathway: experimental (PMID:25726835)
